st8sia2 (ZFIN:ZDB-GENE-020919-4)
GO-CAM causal activity model. Organism: Danio rerio.

Annotated activities:
- st8sia2 has sialyltransferase activity [sequence similarity: PMID 15843597]